Regulon: LexA regulon
Organism: Aeromonas salmonicida subsp. salmonicida A449
Source: RegPrecise 3
Regulator type: Transcription factor
Regulation mode: repressor
Size: 12 genes in 10 operons
Method: comparative genomics reconstruction; positions are relative to the first gene's start codon
Biological process: SOS response
Effector: DNA damage
Regulator family: LexA
Regulator locus tag: ASA_4206
Regulog: LexA - Psychromonadaceae/Aeromonadales

Regulated operons:
- recA-recX. Site: TACTGTATGAATAGACAGTA at -69 (score 5.9). Genes: recA (ASA_3809): Recombinase A; recX (ASA_3810): Regulatory protein RecX.
- recG. Site: ATTTGGACATATTTACAGTG at -35 (score 4.3). Genes: recG (ASA_4113): ATP-dependent DNA helicase RecG (EC 3.6.1.-).
- topB. Site: TACTGTTCGCATATACAGTA at -36 (score 5.5). Genes: topB (ASA_0267): DNA topoisomerase III (EC 5.99.1.2).
- polB. Site: CACTGTATGAACGTACAATA at -73 (score 4.8). Genes: polB (ASA_2190): DNA polymerase II (EC 2.7.7.7).
- ruvA-ruvB. Site: TGCTGGATACTTATCCAGTT at -74 (score 5.1). Genes: ruvA (ASA_0735): Holliday junction DNA helicase RuvA; ruvB (ASA_0736): Holliday junction DNA helicase RuvB.
- recN. Sites: TACTGTATGGAAAACCAGTA at -67 (score 5.6); TACTGGATGCATACACAGTA at -45 (score 5.5). Genes: recN (ASA_2999): DNA repair protein RecN.
- lexA. Sites: CACTGTATATACTGCCAGTG at -49 (score 5.3); TGCTGTATAAAAAAACAGGT at -29 (score 5.5). Genes: lexA (ASA_4206): SOS-response repressor and protease LexA (EC 3.4.21.88).
- uvrA. Site: ACCTGTCTATTCATCCAGTA at -72 (score 5.2). Genes: uvrA (ASA_3999): Excinuclease ABC subunit A.
- dinB. Site: AACTGTTTATTCGTACAGTG at 11 (score 5.2). Genes: dinB (ASA_3190): DNA polymerase IV (EC 2.7.7.7).
- uvrD. Site: GCCTGTATAAATAAACAGGA at -26 (score 5.4). Genes: uvrD (ASA_4174): ATP-dependent DNA helicase II.
